MNXR103382: Pyridoxal 5 phsophate synthase

Reaction: alpha-D-ribofuranose 5-phosphate + glyceraldehyde 3-phosphate + L-glutamine = pyridoxal 5'-phosphate + Unknown2
Not balanced or not checked.
Compounds:
- alpha-D-ribofuranose 5-phosphate (MNXM1363910; chebi:18189), C5H11O8P, charge 0, SMILES O=P(O)(O)OC[C@H]1O[C@H](O)[C@H](O)[C@@H]1O
- glyceraldehyde 3-phosphate (MNXM1372044; chebi:17138), C3H7O6P, charge 0, SMILES O=CC(O)COP(=O)(O)O
- L-glutamine (MNXM37; chebi:58359), C5H10N2O3, charge 0, SMILES NC(=O)CC[C@H]([NH3+])C(=O)[O-]
- pyridoxal 5'-phosphate (MNXM161; chebi:597326), C8H8NO6P, charge -2, SMILES CC1=C(O)C(C=O)=C(COP(=O)([O-])[O-])C=N1
- Unknown2 (MNXM22376; envipathM:d817c31c-d879-44c8-913d-2963d42f8203/compound/85f9a731-5b6d-4d25-854a-2e1d47ccadd1), C11H14ClNO3, charge 0, SMILES CC(CO)C(=O)N(O)CC1=C(Cl)C=CC=C1

The same reaction in each source database:
- BiGG PYRIS (Pyridoxal 5 phsophate synthase): Pyridoxal 5'-phosphate + Unknown 2 C5H17O11NP = Glyceraldehyde 3-phosphate + L-Glutamine + Alpha-D-Ribose 5-phosphate
